Caption: Logistic regression model displaying the relationship between predictor variables and adhesive capsulitis diagnosis probability. Peripheral cytokines stimulate the brain depending on their concentration through the neural and humoral pathways. Neural pathway: cytokine-producing cells can stimulate primary afferent nerve fibers in the vagus nerve. Sensory afferents from the vagus nerve relay information to areas of the brain through the activation of the nucleus tractus solitarius and the area postrema. Humoral pathway: cytokines can stimulate the brain through the choroid plexus and the CVOs. Within the brain parenchyma, the activation of endothelial cells is responsible for the subsequent release of second messengers such as PGE2 and NO that act on areas susceptible to stimulation by cytokines in the brain. Mφ, macrophage; NK, “natural killers”; T, T lymphocyte; F, fibroblast; EC, epithelial cell; CVO, cirvunventricular organs; PG, prostaglandin; NO, nitric oxide; NTS, nucleus of the solitary tract; MCP, monocyte chemotactic protein; PGE2, prostaglandin E2
Paper: The role of emotional disorders in frozen shoulder: results of a binational study. Byron Paul Torres Dávila, et al. JSES Rev Rep Tech. 2026 May;6(2). PMC12908053, F1
Pathway figure: Logistic regression model displaying the relationship between predictor variables and adhesive capsulitis diagnosis probability
